Reaction: L-leucine (MNXM1106761) + H(+) (MNXM1) + N-Terminal amino acid (MNXM729030) = Peptide-with-N-terminal-Leucine (MNXM744269) + H2O (WATER)
Mass and charge balanced.
Compounds:
- L-leucine (MNXM1106761; chebi:57427), C6H13NO2, charge 0, SMILES CC(C)C[C@H]([NH3+])C(=O)[O-]
- H(+) (MNXM1; mnx:PROTON), H, charge 1, SMILES [H+]
- N-Terminal amino acid (MNXM729030; keggC:C01076), C2H3NO*2, charge 0, SMILES [*]C(=O)[C@H]([*])N
- Peptide-with-N-terminal-Leucine (MNXM744269; seedM:cpd36627), C8H15N2O2*2, charge 1, SMILES [*]C(=O)[C@H]([*])NC(=O)[C@@H]([NH3+])CC(C)C
- H2O (WATER; mnx:WATER), H2O, charge 0, SMILES [H]O[H]

The same reaction in each source database:
- ModelSEED: H2O + Peptide-with-N-terminal-Leucine = L-Leucine + N-Terminal amino acid

Names: bacterial leucyl aminopeptidase
EC numbers: 3.4.11.10 (bacterial leucyl aminopeptidase)
Source identifiers: ModelSEED rxn41417
MetaNetX MNXR184040
